MNXR183596: 1,2-dehydroreticuline synthase

Reaction: (S)-reticuline + Reduced flavin + O2 = 1,2-dehydroreticuline + Flavin + 2 H2O
Not balanced or not checked.
EC numbers: 1.14.19.54 (1,2-dehydroreticuline synthase)

The same reaction in each source database:
- ModelSEED rxn40652: O2 + (+)-Reticuline + Reduced flavin = 2 H2O + H+ + 1,2-Dehydroreticuline + Flavin
